Organism: Vibrio vulnificus (strain CMCP6)

Sub-pathway: S-adenosyl-L-methionine from L-methionine
Step 1 of 1: S-adenosylmethionine synthase, gene metK (VV1_1536), UniProt Q8DCA3, EC 2.5.1.6
  L-methionine + ATP + H2O = S-adenosyl-L-methionine + phosphate + diphosphate [RHEA:21080]
  Cofactors: Mg(2+), K(+)
  Location: Cytoplasm
  Function: Catalyzes the formation of S-adenosylmethionine (AdoMet) from methionine and ATP. The overall synthetic reaction is composed of two sequential steps, AdoMet formation and the subsequent tripolyphosphate hydrolysis which occurs prior to release of AdoMet from the enzyme.
  Evidence for the pathway: by sequence model

Pathway: S-adenosyl-L-methionine biosynthesis (amino-acid biosynthesis) in Vibrio vulnificus (strain CMCP6).
